Vldlr, very low density lipoprotein receptor (Mus musculus)

Lipid-related gene in the LIPID MAPS Proteome Database (LMP000696). Gene ID 22359. UniProt P98156.

Synonyms: AA408956; AI451093; AW047288
Alternate names: very low-density lipoprotein receptor; VLDL-R; VLDL receptor
Map Location: 19 C1 19 21.77 cM
Function: Binds VLDL and transports it into cells by endocytosis. In order to be internalized, the receptor-ligand complexes must first cluster into clathrin-coated pits. Binding to Reelin induces tyrosine phosphorylation of Dab1 and modulation of Tau phosphorylation.
Ptm: Ubiquitinated at Lys-839 by MYLIP leading to degradation. {ECO:0000250}.
Similarity: Contains 3 EGF-like domains. {ECO:0000255 PROSITE- ProRule:PRU00076}.
Similarity: Contains 6 LDL-receptor class B repeats. {ECO:0000255 PROSITE-ProRule:PRU00461}.
Similarity: Contains 8 LDL-receptor class A domains. {ECO:0000255 PROSITE-ProRule:PRU00124}.
Subcellular Location: Membrane; Single-pass type I membrane protein. Membrane, clathrin-coated pit; Single-pass type I membrane protein.
Subunit: Binds to the extracellular matrix protein Reelin. Interacts with DAB1. Interacts with VLDLR. Interacts with SNX17. Interacts with PCSK9 (By similarity). {ECO:0000250}.
Tissue Specificity: Abundant in heart and muscle; less in kidney, brain, ovary, testis, lung and adipose tissue.
GO function: calcium ion binding (IEA); glycoprotein transporter activity (IEA); reelin receptor activity (IGI); very-low-density lipoprotein particle binding (IEA); very-low-density lipoprotein particle receptor activity (ISS)
GO process: cholesterol metabolic process (IEA); lipid transport (IEA); negative regulation of transcription from RNA polymerase II promoter (IMP); positive regulation of dendrite development (IGI); positive regulation of protein kinase activity (IGI); reelin-mediated signaling pathway (IGI); ventral spinal cord development (IEP); very-low-density lipoprotein particle clearance (ISS)
GO component: coated pit (IEA); extracellular space (IDA); integral component of membrane (IEA); membrane (ISO); receptor complex (ISO); very-low-density lipoprotein particle (IEA)
Domains: EGF-like calcium-binding domain; EGF-like calcium-binding, conserved site; EGF-like, conserved site; EGF-type aspartate/asparagine hydroxylation site; Epidermal growth factor-like domain; Insulin-like growth factor binding protein, N-terminal; LDLR class B repeat; Low-density lipoprotein (LDL) receptor class A repeat; Low-density lipoprotein (LDL) receptor class A, conserved site; Six-bladed beta-propeller, TolB-like